Carbohydrate sulfation in Pongo abelii (Sumatran orangutan) (Pongo pygmaeus abelii)

Class: Protein modification

Member: Carbohydrate sulfotransferase 10, gene CHST10, UniProt Q5RBZ6, EC 2.8.2.-
  3-O-{beta-D-GlcA-(1->[3)-alpha-D-Xyl-(1->3)-beta-D-GlcA-(1->](n)-4)-beta-D-Xyl-(1->4)-Rib-ol-P-Rib-ol-P-3-beta-D-GalNAc-(1->3)-beta-D-GlcNAc-(1->4)-O-6-P-alpha-D-Man}-L-Thr-[protein] + 3'-phosphoadenylyl sulfate => 3-O-{O-3-S-beta-D-GlcA-(1->[3)-alpha-D-Xyl-(1->3)-beta-D-GlcA-(1->](n)-4)-beta-D-Xyl-(1->4)-Rib-ol-P-Rib-ol-P-3-beta-D-GalNAc-(1->3)-beta-D-GlcNAc-(1->4)-O-6-P-alpha-D-Man}-L-Thr-[protein] + adenosine 3',5'-bisphosphate + H(+) [RHEA:68304]
  17beta-estradiol 3-O-(beta-D-glucuronate) + 3'-phosphoadenylyl sulfate => 17beta-estradiol 3-O-(3-sulfo-beta-D-glucuronate) + adenosine 3',5'-bisphosphate + H(+) [RHEA:68696]
  17beta-estradiol 3-O-(beta-D-glucuronate) 17-sulfate + 3'-phosphoadenylyl sulfate => 17beta-estradiol 3-O-(3-sulfo-beta-D-glucuronate) 17-sulfate + adenosine 3',5'-bisphosphate + H(+) [RHEA:68660]
  17beta-estradiol 17-O-(beta-D-glucuronate) + 3'-phosphoadenylyl sulfate => 17beta-estradiol 17-O-(3-sulfo-beta-D-glucuronate) + adenosine 3',5'-bisphosphate + H(+) [RHEA:68664]
  16alpha,17beta-estriol 3-O-(beta-D-glucuronate) + 3'-phosphoadenylyl sulfate => 16alpha,17beta-estriol 3-O-(3-sulfo-beta-D-glucuronate) + adenosine 3',5'-bisphosphate + H(+) [RHEA:68668]
  16alpha,17beta-estriol 16-O-(beta-D-glucuronate) + 3'-phosphoadenylyl sulfate => 16alpha,17beta-estriol 16-O-(3-sulfo-beta-D-glucuronate) + adenosine 3',5'-bisphosphate + H(+) [RHEA:68672]
  16alpha,17beta-estriol 17-O-(beta-D-glucuronate) + 3'-phosphoadenylyl sulfate => 16alpha,17beta-estriol 17-O-(3-sulfo-beta-D-glucuronate) + adenosine 3',5'-bisphosphate + H(+) [RHEA:68700]
  estrone 3-O-(beta-D-glucuronate) + 3'-phosphoadenylyl sulfate => estrone 3-O-(3-sulfo-beta-D-glucuronate) + adenosine 3',5'-bisphosphate + H(+) [RHEA:68676]
  3alpha,20alpha-dihydroxy-5beta-pregnane 3-O-(beta-D-glucuronate) + 3'-phosphoadenylyl sulfate => 3alpha,20alpha-dihydroxy-5beta-pregnane 3-O-(3-sulfo-beta-D-glucuronate) + adenosine 3',5'-bisphosphate + H(+) [RHEA:68680]
  testosterone 17-O-(beta-D-glucuronate) + 3'-phosphoadenylyl sulfate => testosterone 17-O-(3-sulfo-beta-D-glucuronate) + adenosine 3',5'-bisphosphate + H(+) [RHEA:68684]
  3beta-androst-5-en-17-one 3-O-(beta-D-glucuronate) + 3'-phosphoadenylyl sulfate => 3beta-androst-5-en-17-one 3-O-(3-sulfo-beta-D-glucuronate) + adenosine 3',5'-bisphosphate + H(+) [RHEA:68688]
  3alpha,17alpha-dihydroxy-5beta-androstane-11-one-17beta-carboxylate 3-O-(beta-D-glucuronate) + 3'-phosphoadenylyl sulfate => 3alpha,17alpha-dihydroxy-5beta-androstane-11-one-17beta-carboxylate 3-O-(3-sulfo-beta-D-glucuronate) + adenosine 3',5'-bisphosphate + H(+) [RHEA:68692]
  3alpha-hydroxyetiocholan-17-one 3-O-(beta-D-glucuronate) + 3'-phosphoadenylyl sulfate => 3alpha-hydroxyetiocholan-17-one 3-O-(3-sulfo-beta-D-glucuronate) + adenosine 3',5'-bisphosphate + H(+) [RHEA:68704]
  Location: Golgi apparatus membrane; Single-pass type II membrane protein
  Function: Catalyzes the transfer of sulfate from 3'-phosphoadenylyl sulfate (PAPS) to position 3 of terminal glucuronic acid of both protein- and lipid-linked oligosaccharides. Participates in biosynthesis of HNK-1 carbohydrate structure 3-O-sulfo-beta-D-GlcA-(1->3)-beta-D-Gal-(1->4)-D-GlcNAc-R, a sulfated glucuronyl-lactosaminyl residue carried by many neural recognition molecules, which is involved in cell interactions during ontogenetic development and in synaptic plasticity in the adult. May be indirectly involved in synapse plasticity of the hippocampus, via its role in HNK-1 biosynthesis. Sulfates terminal glucuronyl residue of the laminin globular (LG)-domain binding epitope on DAG1/alpha-dystroglycan and prevents further polymerization by LARGE1 glycosyltransferase. Likely defines the chain length of LG epitope, conferring binding specificity to extracellular matrix components. Plays a role in down-regulating the steroid hormones. Sulfates glucuronidated estrogens and androgens with an impact in hormone cycle and fertility. Has a preference for glucuronyl moiety at the 3-hydroxyl group of a sterol ring rather than the 17-hydroxyl group, showing high catalytic efficiency for 17beta-estradiol 3-O-(beta-D-glucuronate) and dehydroepiandrosterone 3-O-(beta-D-glucuronate) hormones.
  Evidence for the pathway: by similarity
